Pathway figure: Proposed biosynthetic pathway to enc-based polyketides (1-10) and structures of analogous act-derived polyketides (11-13)
Paper: EncM, a versatile enterocin biosynthetic enzyme involved in Favorskii oxidative rearrangement, aldol condensation, and heterocycle-forming reactions. Longkuan Xiang, et al. Proc Natl Acad Sci U S A. 2004 Nov 2;101(44):15609-15614. PMC524846, F1
Text mining of the figure suggests these Homo sapiens genes: AKR1C4

Caption: Proposed biosynthetic pathway to enc-based polyketides (1-10) and structures of analogous act-derived polyketides (11-13). Path A involves monooxidation of 14 to the trione intermediate 16, whereas path A′ involves a dioxygenase role of EncM in which the C7-C12 olefin of the aldol product 15 is oxidatively cleaved to 16. The Favorskii-like rearrangement is speculated to occur on a putative ACP (EncC)-bound intermediate. The relative size of the reaction arrows reflects the flux in the pathway to the major product 1 as can be observed chromatographically (see ). Dashed lines in structures 16 and 17 represent newly created bonds. In compounds 14-17, the carbon numbering is based on linear 14 in which priority is given to the carboxyl carbon; the numbering in compounds 1, 9, and 10 is in contrast based on that defined in ref. for 9.
